Mir149: innate immunity interactions
Curated in InnateDB. Organism: Mus musculus.

- Mir149 interacts with Myd88 (transcriptional regulation; Mir149 dna, Myd88 rna). fluorescence technology, epithelial cell, embryonic kidney cell line, PMID 24375488